# transcription factor TGA
KEGG ortholog K14431
Symbol: TGA

[Pathways]
  Plant hormone signal transduction (map04075)

[Functional classification]
  KEGG Orthology (KO) > Brite Hierarchies > Protein families: genetic information processing > Transcription factors
  Transcription factors > Eukaryotic type > Basic leucine zipper (bZIP) > Plant bZIP factors

[Genes in model organisms]
  Arabidopsis thaliana (thale cress): TGA9, TGA3, PAN, TGA7, TGA6, TGA10, AHBP-1B, OBF5, TGA4, TGA1
  Oryza sativa japonica (Japanese rice): 107276263, LG2, B1085F09.2, 4328605, TGA2.2, OsbZIP41, 4340708, OsbZIP49, OsbZIP63, OsbZIP70, 4347436, TGAL4, OsbZIP83, OsbZIP08, OsbZIP37, 9271290

[References]
  Murmu J et al. Arabidopsis basic leucine-zipper transcription factors TGA9 and TGA10 interact with floral glutaredoxins ROXY1 and ROXY2 and are redundantly required for anther development. Plant Physiol 154:1492-504 (2010) doi:10.1104/pp.110.159111
  Zhou JM et al. NPR1 differentially interacts with members of the TGA/OBF family of transcription factors that bind an element of the PR-1 gene required for induction by salicylic acid. Mol Plant Microbe Interact 13:191-202 (2000) doi:10.1094/MPMI.2000.13.2.191
  Johnson C et al. Salicylic acid and NPR1 induce the recruitment of trans-activating TGA factors to a defense gene promoter in Arabidopsis. Plant Cell 15:1846-58 (2003) doi:10.1105/tpc.012211
